EC 2.8.3.27: propanoyl-CoA:succinate CoA transferase

Reaction catalysed:
- propanoyl-CoA + succinate = propanoate + succinyl-CoA
Comments:
- The enzyme is most specific in Escherichia coli, where the preferred substrates are propanoyl-CoA and succinate.
- In other organisms, the enzyme uses acetyl-CoA at the same rate as propanoyl-CoA (cf. EC 2.8.3.18).
Class: Transferases (EC 2.-.-.-) > Transferring sulfur-containing groups (EC 2.8.-.-) > CoA-transferases (EC 2.8.3.-)
Rhea reactions: propanoyl-CoA + succinate = propanoate + succinyl-CoA (RHEA:28010)

Swiss-Prot proteins (2 in 2 organisms):
- Escherichia coli (strain K12): scpC (P52043)
- Fasciola hepatica (Liver fluke): C6EUD4
